Hsd17b8, hydroxysteroid (17-beta) dehydrogenase 8 (Rattus norvegicus)
============================================================

Lipid-related gene in the LIPID MAPS Proteome Database (LMP013459). Gene ID 361802. UniProt Q6MGB5.

Synonyms: Ke6; Fabgl; RING2;
Alternate names: estradiol 17-beta-dehydrogenase 8; 17-beta-HSD 8; testosterone 17-beta-dehydrogenase 8; 17-beta-hydroxysteroid dehydrogenase 8; 3-oxoacyl-[acyl-carrier-protein] reductase;
Map Location: 20p12
EC Number: 1.1.1.62
Catalytic Activity: 17-beta-estradiol + NAD(P)(+) = estrone + NAD(P)H.
Catalytic Activity: Testosterone + NAD(+) = androstenedione + NADH.
Function: NAD-dependent 17-beta-hydroxysteroid dehydrogenase with highest activity towards estradiol. Has very low activity towards testosterone (By similarity). The heteroteramer with CBR4 has NADH-dependent 3-ketoacyl-acyl carrier protein reductase activity. May play a role in biosynthesis of fatty acids in mitochondria (By similarity)
Pathway: Lipid metabolism; fatty acid biosynthesis.
Pathway: Steroid biosynthesis; estrogen biosynthesis.
Similarity: Belongs to the short-chain dehydrogenases/reductases (SDR) family
Subcellular Location: Mitochondrion matrix .
Subunit: Heterotetramer with CBR4; contains two molecules of HSD17B8 and CBR4
KEGG pathways: Metabolic pathways; Steroid hormone biosynthesis
GO function: 3-hydroxyacyl-CoA dehydrogenase activity (IEA); estradiol 17-beta-dehydrogenase activity (ISS); testosterone dehydrogenase (NAD+) activity (IEA)
GO process: androgen metabolic process (IEA); estrogen biosynthetic process (ISS); fatty acid biosynthetic process (IEA)
GO component: mitochondrial envelope (IEA); mitochondrial matrix (IEA); plasma membrane (IEA)
Domains: Glucose/ribitol dehydrogenase; NAD(P)-binding domain; Short-chain dehydrogenase/reductase SDR; Short-chain dehydrogenase/reductase, conserved site